Category: Myosin heavy chains, class XVIII
Organism: Homo sapiens
Source: HGNC, mainclass

Members (2):
MYO18A, MYO18B